Putative amino-acid ABC transporter-binding protein yhdW (yhdW, Z4629, UniProt P58068)

Organism: Escherichia coli K-12 MG1655
Location: Periplasm (Probable)
General function: Involved in transporter activity
Specific function: Probably part of the binding-protein-dependent transport system ydhWXYZ for an amino acid

Gene Ontology
Component: cell part; outer membrane-bounded periplasmic space; periplasmic space
Function: transporter activity
Process: establishment of localization; transport

References
PMID 11258796, PMID 11206551